# UNKL
Organism: Homo sapiens
Identifier: Q9H9P5
Protein name: Putative E3 ubiquitin-protein ligase UNKL

Regulation collected from pathway and interaction resources:
- BIRC6+RPS27A complex activates UNKL [SIGNOR; PMID 34199813]
- BIRC6+UBA52 complex activates UNKL [SIGNOR; PMID 34199813]
- BIRC6+UBB complex activates UNKL [SIGNOR; PMID 34199813]
- BIRC6+UBC complex activates UNKL [SIGNOR; PMID 34199813]
- RPS27A+UBE2A complex activates UNKL [SIGNOR; PMID 34199813]
- RPS27A+UBE2B complex activates UNKL [SIGNOR; PMID 34199813]
- RPS27A+UBE2C complex activates UNKL [SIGNOR; PMID 34199813]
- RPS27A+UBE2D1 complex activates UNKL [SIGNOR; PMID 34199813]
- RPS27A+UBE2D2 complex activates UNKL [SIGNOR; PMID 34199813]
- RPS27A+UBE2D3 complex activates UNKL [SIGNOR; PMID 34199813]
- RPS27A+UBE2D4 complex activates UNKL [SIGNOR; PMID 34199813]
- RPS27A+UBE2E1 complex activates UNKL [SIGNOR; PMID 34199813]
- RPS27A+UBE2E2 complex activates UNKL [SIGNOR; PMID 34199813]
- RPS27A+UBE2E3 complex activates UNKL [SIGNOR; PMID 34199813]
- RPS27A+UBE2G1 complex activates UNKL [SIGNOR; PMID 34199813]
- RPS27A+UBE2G2 complex activates UNKL [SIGNOR; PMID 34199813]
- RPS27A+UBE2H complex activates UNKL [SIGNOR; PMID 34199813]
- RPS27A+UBE2I complex activates UNKL [SIGNOR; PMID 34199813]
- RPS27A+UBE2J1 complex activates UNKL [SIGNOR; PMID 34199813]
- RPS27A+UBE2J2 complex activates UNKL [SIGNOR; PMID 34199813]
- RPS27A+UBE2K complex activates UNKL [SIGNOR; PMID 34199813]
- RPS27A+UBE2L3 complex activates UNKL [SIGNOR; PMID 34199813]
- RPS27A+UBE2L5 complex activates UNKL [SIGNOR; PMID 34199813]
- RPS27A+UBE2L6 complex activates UNKL [SIGNOR; PMID 34199813]
- RPS27A+UBE2M complex activates UNKL [SIGNOR; PMID 34199813]
- RPS27A+UBE2N complex activates UNKL [SIGNOR; PMID 34199813]
- RPS27A+UBE2NL complex activates UNKL [SIGNOR; PMID 34199813]
- RPS27A+UBE2Q1 complex activates UNKL [SIGNOR; PMID 34199813]
- RPS27A+UBE2Q2 complex activates UNKL [SIGNOR; PMID 34199813]
- RPS27A+UBE2R2 complex activates UNKL [SIGNOR; PMID 34199813]
- RPS27A+UBE2S complex activates UNKL [SIGNOR; PMID 34199813]
- RPS27A+UBE2T complex activates UNKL [SIGNOR; PMID 34199813]
- RPS27A+UBE2U complex activates UNKL [SIGNOR; PMID 34199813]
- RPS27A+UBE2V1 complex activates UNKL [SIGNOR; PMID 34199813]
- RPS27A+UBE2V2 complex activates UNKL [SIGNOR; PMID 34199813]
- RPS27A+UBE2W complex activates UNKL [SIGNOR; PMID 34199813]
- RPS27A+UBE2Z complex activates UNKL [SIGNOR; PMID 34199813]
- UBA52+UBE2A complex activates UNKL [SIGNOR; PMID 34199813]
- UBA52+UBE2B complex activates UNKL [SIGNOR; PMID 34199813]
- UBA52+UBE2C complex activates UNKL [SIGNOR; PMID 34199813]
- UBA52+UBE2D1 complex activates UNKL [SIGNOR; PMID 34199813]
- UBA52+UBE2D2 complex activates UNKL [SIGNOR; PMID 34199813]
- UBA52+UBE2D3 complex activates UNKL [SIGNOR; PMID 34199813]
- UBA52+UBE2D4 complex activates UNKL [SIGNOR; PMID 34199813]
- UBA52+UBE2E1 complex activates UNKL [SIGNOR; PMID 34199813]
- UBA52+UBE2E2 complex activates UNKL [SIGNOR; PMID 34199813]
- UBA52+UBE2E3 complex activates UNKL [SIGNOR; PMID 34199813]
- UBA52+UBE2G1 complex activates UNKL [SIGNOR; PMID 34199813]
- UBA52+UBE2G2 complex activates UNKL [SIGNOR; PMID 34199813]
- UBA52+UBE2H complex activates UNKL [SIGNOR; PMID 34199813]
- UBA52+UBE2I complex activates UNKL [SIGNOR; PMID 34199813]
- UBA52+UBE2J1 complex activates UNKL [SIGNOR; PMID 34199813]
- UBA52+UBE2J2 complex activates UNKL [SIGNOR; PMID 34199813]
- UBA52+UBE2K complex activates UNKL [SIGNOR; PMID 34199813]
- UBA52+UBE2L3 complex activates UNKL [SIGNOR; PMID 34199813]
- UBA52+UBE2L5 complex activates UNKL [SIGNOR; PMID 34199813]
- UBA52+UBE2L6 complex activates UNKL [SIGNOR; PMID 34199813]
- UBA52+UBE2M complex activates UNKL [SIGNOR; PMID 34199813]
- UBA52+UBE2N complex activates UNKL [SIGNOR; PMID 34199813]
- UBA52+UBE2NL complex activates UNKL [SIGNOR; PMID 34199813]
- UBA52+UBE2Q1 complex activates UNKL [SIGNOR; PMID 34199813]
- UBA52+UBE2Q2 complex activates UNKL [SIGNOR; PMID 34199813]
- UBA52+UBE2R2 complex activates UNKL [SIGNOR; PMID 34199813]
- UBA52+UBE2S complex activates UNKL [SIGNOR; PMID 34199813]
- UBA52+UBE2T complex activates UNKL [SIGNOR; PMID 34199813]
- UBA52+UBE2U complex activates UNKL [SIGNOR; PMID 34199813]
- UBA52+UBE2V1 complex activates UNKL [SIGNOR; PMID 34199813]
- UBA52+UBE2V2 complex activates UNKL [SIGNOR; PMID 34199813]
- UBA52+UBE2W complex activates UNKL [SIGNOR; PMID 34199813]
- UBA52+UBE2Z complex activates UNKL [SIGNOR; PMID 34199813]
- UBB+UBE2A complex activates UNKL [SIGNOR; PMID 34199813]
- UBB+UBE2B complex activates UNKL [SIGNOR; PMID 34199813]
- UBB+UBE2C complex activates UNKL [SIGNOR; PMID 34199813]
- UBB+UBE2D1 complex activates UNKL [SIGNOR; PMID 34199813]
- UBB+UBE2D2 complex activates UNKL [SIGNOR; PMID 34199813]
- UBB+UBE2D3 complex activates UNKL [SIGNOR; PMID 34199813]
- UBB+UBE2D4 complex activates UNKL [SIGNOR; PMID 34199813]
- UBB+UBE2E1 complex activates UNKL [SIGNOR; PMID 34199813]
- UBB+UBE2E2 complex activates UNKL [SIGNOR; PMID 34199813]
- UBB+UBE2E3 complex activates UNKL [SIGNOR; PMID 34199813]
- UBB+UBE2G1 complex activates UNKL [SIGNOR; PMID 34199813]
- UBB+UBE2G2 complex activates UNKL [SIGNOR; PMID 34199813]
- UBB+UBE2H complex activates UNKL [SIGNOR; PMID 34199813]
- UBB+UBE2I complex activates UNKL [SIGNOR; PMID 34199813]
- UBB+UBE2J1 complex activates UNKL [SIGNOR; PMID 34199813]
- UBB+UBE2J2 complex activates UNKL [SIGNOR; PMID 34199813]
- UBB+UBE2K complex activates UNKL [SIGNOR; PMID 34199813]
- UBB+UBE2L3 complex activates UNKL [SIGNOR; PMID 34199813]
- UBB+UBE2L5 complex activates UNKL [SIGNOR; PMID 34199813]
- UBB+UBE2L6 complex activates UNKL [SIGNOR; PMID 34199813]
- UBB+UBE2M complex activates UNKL [SIGNOR; PMID 34199813]
- UBB+UBE2N complex activates UNKL [SIGNOR; PMID 34199813]
- UBB+UBE2NL complex activates UNKL [SIGNOR; PMID 34199813]
- UBB+UBE2Q1 complex activates UNKL [SIGNOR; PMID 34199813]
- UBB+UBE2Q2 complex activates UNKL [SIGNOR; PMID 34199813]
- UBB+UBE2R2 complex activates UNKL [SIGNOR; PMID 34199813]
- UBB+UBE2S complex activates UNKL [SIGNOR; PMID 34199813]
- UBB+UBE2T complex activates UNKL [SIGNOR; PMID 34199813]
- UBB+UBE2U complex activates UNKL [SIGNOR; PMID 34199813]
- UBB+UBE2V1 complex activates UNKL [SIGNOR; PMID 34199813]
- UBB+UBE2V2 complex activates UNKL [SIGNOR; PMID 34199813]
- UBB+UBE2W complex activates UNKL [SIGNOR; PMID 34199813]
- UBB+UBE2Z complex activates UNKL [SIGNOR; PMID 34199813]
- UBC+UBE2A complex activates UNKL [SIGNOR; PMID 34199813]
- UBC+UBE2B complex activates UNKL [SIGNOR; PMID 34199813]
- UBC+UBE2C complex activates UNKL [SIGNOR; PMID 34199813]
- UBC+UBE2D1 complex activates UNKL [SIGNOR; PMID 34199813]
- UBC+UBE2D2 complex activates UNKL [SIGNOR; PMID 34199813]
- UBC+UBE2D3 complex activates UNKL [SIGNOR; PMID 34199813]
- UBC+UBE2D4 complex activates UNKL [SIGNOR; PMID 34199813]
- UBC+UBE2E1 complex activates UNKL [SIGNOR; PMID 34199813]
- UBC+UBE2E2 complex activates UNKL [SIGNOR; PMID 34199813]
- UBC+UBE2E3 complex activates UNKL [SIGNOR; PMID 34199813]
- UBC+UBE2G1 complex activates UNKL [SIGNOR; PMID 34199813]
- UBC+UBE2G2 complex activates UNKL [SIGNOR; PMID 34199813]
- UBC+UBE2H complex activates UNKL [SIGNOR; PMID 34199813]
- UBC+UBE2I complex activates UNKL [SIGNOR; PMID 34199813]
- UBC+UBE2J1 complex activates UNKL [SIGNOR; PMID 34199813]
- UBC+UBE2J2 complex activates UNKL [SIGNOR; PMID 34199813]
- UBC+UBE2K complex activates UNKL [SIGNOR; PMID 34199813]
- UBC+UBE2L3 complex activates UNKL [SIGNOR; PMID 34199813]
- UBC+UBE2L5 complex activates UNKL [SIGNOR; PMID 34199813]
- UBC+UBE2L6 complex activates UNKL [SIGNOR; PMID 34199813]
- UBC+UBE2M complex activates UNKL [SIGNOR; PMID 34199813]
- UBC+UBE2N complex activates UNKL [SIGNOR; PMID 34199813]
- UBC+UBE2NL complex activates UNKL [SIGNOR; PMID 34199813]
- UBC+UBE2Q1 complex activates UNKL [SIGNOR; PMID 34199813]
- UBC+UBE2Q2 complex activates UNKL [SIGNOR; PMID 34199813]
- UBC+UBE2R2 complex activates UNKL [SIGNOR; PMID 34199813]
- UBC+UBE2S complex activates UNKL [SIGNOR; PMID 34199813]
- UBC+UBE2T complex activates UNKL [SIGNOR; PMID 34199813]
- UBC+UBE2U complex activates UNKL [SIGNOR; PMID 34199813]
- UBC+UBE2V1 complex activates UNKL [SIGNOR; PMID 34199813]
- UBC+UBE2V2 complex activates UNKL [SIGNOR; PMID 34199813]
- UBC+UBE2W complex activates UNKL [SIGNOR; PMID 34199813]
- UBC+UBE2Z complex activates UNKL [SIGNOR; PMID 34199813]
- Binding partners, no direction known: BAG4 [HINT, HuRI; PMID 34133714]; LMO1 [HuRI, IntAct; PMID 32296183]; RAC1 [Lit-BM-17, SPIKE; PMID 20148946]; SMARCD2 [Lit-BM-17, SPIKE; PMID 20148946]

Intercellular roles and location: intracellular